Level of organisation: Population
Component: process larval development (GO:0002164), action abnormal
Upstream events: Reduced, Brood care; Reduced, Food storage; Disruption, Glucolipid metabolism; Abnormal, Behavior
Downstream events: Death/Failure, Colony; Increase, Malformations

Name: impaired, Larval development
Key event 566, AOP-Wiki

Part of:
- Nicotinic acetylcholine receptor activation contributes to abnormal role change within the worker bee caste leading to colony death failure 1 (AOP 78, as adverse outcome)
- Abnormal role change in worker caste contributes to reduced brood care and leads to colony loss/failure (AOP 82, as adverse outcome)
- Decrease Glucose oxidase activity contributes to reduction of antiseptic in food and leads to colony loss/failure (AOP 86, as adverse outcome)
- Nicotinic acetylcholine receptor activation contributes to abnormal roll change within the worker bee caste leading to colony loss/failure 2 (AOP 90, as adverse outcome)
- DBDPE-induced inhibition of mitochondrial complex Ⅰ leading to population decline via neurotoxicity and metabotoxicity. (AOP 564, as adverse outcome)